A human gene variant entry

[Variations]
- mutations; OmimVar: 193065

[Networks]
- Cytoskeleton in muscle cells (nt06539)

[Diseases]
- Hypertrophic cardiomyopathy (H00292)
- Dilated cardiomyopathy (H00294)

Name of this variant: VCL mutation
KEGG variant 7414v1, Homo sapiens
Type: Loss of function
Gene: VCL  vinculin isoform meta-VCL

[References]
- Vasile VC et al. A missense mutation in a ubiquitously expressed protein, vinculin, confers susceptibility to hypertrophic cardiomyopathy. Biochem Biophys Res Commun 345:998-1003 (2006) doi:10.1016/j.bbrc.2006.04.151
- Olson TM et al. Metavinculin mutations alter actin interaction in dilated cardiomyopathy. Circulation 105:431-7 (2002) doi:10.1161/hc0402.102930
